bbc3 (ZFIN:ZDB-GENE-070119-4)
GO-CAM causal activity model. Organism: Danio rerio.

Annotated activities:
- bbc3 acts causally upstream of or within positive regulation of endopeptidase activity [mutant phenotype: PMID 16888646]
- bbc3 acts causally upstream of or within cellular response to ionizing radiation [genetic interaction: PMID 24516599]
- bbc3 acts causally upstream of or within intrinsic apoptotic signaling pathway in response to endoplasmic reticulum stress [mutant phenotype: PMID 21920315]
- bbc3 acts causally upstream of or within positive regulation of apoptotic process [direct assay, mutant phenotype: PMID 16888646, PMID 18510930]